EC 2.4.1.118: cytokinin 7-beta-glucosyltransferase

Other names: cytokinin 7-glucosyltransferase; UDP-glucose-zeatin 7-glucosyltransferase; uridine diphosphoglucose-zeatin 7-glucosyltransferase
Class: Transferases (EC 2.-.-.-) > Glycosyltransferases (EC 2.4.-.-) > Hexosyltransferases (EC 2.4.1.-)
Reaction catalysed:
- an N(6)-alkylaminopurine + UDP-alpha-D-glucose = an N(6)-alkylamino-7-beta-D-glucosylpurine + UDP + H(+)
Rhea reactions: an N(6)-alkylaminopurine + UDP-alpha-D-glucose = an N(6)-alkylamino-7-beta-D-glucosylpurine + UDP + H(+) (RHEA:23272)
Comments:
- Acts on a range of N(6)-substituted adenines, including zeatin and N(6)-benzylaminopurine, but not N(6)-benzyladenine.
- With some acceptors, 9-beta-D-glucosides are also formed.
